Pathway figure: AML Signalisome
Paper: The Aryl Hydrocarbon Receptor Pathway: A Key Component of the microRNA-Mediated AML Signalisome. Julia E. Rager, et al. Int J Environ Res Public Health. 2012 May;9(5):1939-1953. PMC3386597, F3
Automatic matches of the figure's words to Homo sapiens gene names (unchecked): MIR142, RPLP2, CASQ2, RAB34, FAU, MYH10, SLC37A3, ETS1, CENPA, TPM4, ZNF618, NFIA, SRF, ZNF263, PHC2, HTT, BACH2, GFER, TP53, NKX2-3, KAT2B, AHR, MXD3, MED1, MEST, ASPH, MYCN, MAST4, ADAM19, OSM, HNRNPA2B1, SPOCK1, LUZP1, RPS25, MMP2, CBX2, HOXA3, MAF, SNTB2, PIR, FRAT2, RNF141, HUNK, RORA, ELP2, TRPM7, LDHC, PALM, BCL11B, MGA, FMO2, GNE, COLEC12

Caption: The AML Signalisome. Proteins encoded by genes dysregulated in AML patients are shaded in colors corresponding to their regulatory miRNA(s). White molecules are associated with the AML-associated genes.
